Kinetic measurements of one enzymatic reaction
Homo sapiens: L-glutamate gamma-semialdehyde dehydrogenase (EC 1.2.1.88).
  forward direction; rate law Michaelis-Menten; pH 7, 25 °C; concentration(NAD+) 0.0005 M, concentration(Glutamate gamma-semialdehyde) 5e-06 to 0.00012 M, Vmax 0.0005717 mol s^-1 g^-1, Km(Glutamate gamma-semialdehyde) 0.0001 M, Vmax/Km(Glutamate gamma-semialdehyde) 5.717 l g^-1 s^-1
  forward direction; rate law Michaelis-Menten; pH 8.5, 25 °C; Km(Glutamate gamma-semialdehyde) 0.00017 M, Vmax/Km(Glutamate gamma-semialdehyde) 2.65 l g^-1 s^-1, concentration(Glutamate gamma-semialdehyde) 5e-06 to 0.00054 M, concentration(NAD+) 0.0005 M, Vmax 0.00045 mol s^-1 g^-1
  forward direction; rate law Michaelis-Menten; pH 7, 25 °C; concentration(NAD+) 8e-06 to 0.002 M, Km(NAD+) 8.7e-05 M, Vmax 0.000305 mol s^-1 g^-1, concentration(Glutamate gamma-semialdehyde) 0.0001 M
  forward direction; rate law Michaelis-Menten; pH 8.5, 25 °C; concentration(NAD+) 8e-06 to 0.002 M, Km(NAD+) 0.00014 M, concentration(Glutamate gamma-semialdehyde) 0.00027 M, Vmax 0.0003633 mol s^-1 g^-1

Reaction: NAD+ + H2O + Glutamate gamma-semialdehyde <-> NADH + H+ + Glutamate (SABIO-RK)